MNXR176031: RXN-11414.c

Reaction: 4-methylthiobutanonitrile oxide + H(+) + NADPH = NADP(+) + 4-Methylthiobutanaldoxime + H2O
Mass and charge balanced.
Compounds:
- 4-methylthiobutanonitrile oxide (MNXM1104980; seedM:cpd23389), C5H11NO2S, charge 0, SMILES CSCCCC[N+](=O)[O-]
- H(+) (MNXM1; mnx:PROTON), H, charge 1, SMILES [H+]
- NADPH (MNXM738702; chebi:57783), C21H26N7O17P3, charge -4, SMILES NC(=O)C1=CN([C@@H]2O[C@H](COP(=O)([O-])OP(=O)([O-])OC[C@H]3O[C@@H](N4C=NC5=C4N=CN=C5N)[C@H](OP(=O)([O-])[O-])[C@@H]3O)[C@@H](O)[C@H]2O)C=CC1
- NADP(+) (MNXM5; chebi:58349), C21H25N7O17P3, charge -3, SMILES NC(=O)C1=CC=C[N+]([C@@H]2O[C@H](COP(=O)([O-])OP(=O)([O-])OC[C@H]3O[C@@H](N4C=NC5=C4N=CN=C5N)[C@H](OP(=O)([O-])[O-])[C@@H]3O)[C@@H](O)[C@H]2O)=C1
- 4-Methylthiobutanaldoxime (MNXM722851; keggC:C17241), C5H11NOS, charge 0, SMILES CSCCC/C=N/O
- H2O (WATER; mnx:WATER), H2O, charge 0, SMILES [H]O[H]

The same reaction in each source database:
- ModelSEED rxn21796 (RXN-11414.c): H2O + NADP + 4-Methylthiobutanaldoxime = NADPH + 2 H+ + 4-methylthiobutanonitrile oxide
- ModelSEED rxn21797 (RXN-11414.v): H2O + NADP + 4-Methylthiobutanaldoxime = NADPH + 2 H+ + 4-methylthiobutanonitrile oxide
